Physiological and cellular view of three classically studied metabolic biocondensates
Cellular view of metabolism: metabolic biomolecular condensates. Evan V. Saldivar, et al. New Phytol. 2025 Aug 22;248(2). PMC12445833, F1

Physiological and cellular view of three classically studied metabolic biocondensates. An illustration of the function of the 1,2‐propanediol utilization (pdu) microcompartment (a, b), the carboxysome (c, d), and pyrenoid (e, f) at the whole‐cell physiological level (a, c, e) and metabolic pathway level (b, d, f). The pdu microcompartment permits the efficient use of 1,2‐propanediol without releasing the toxic intermediate, propionaldehyde, into the cytoplasm. The carboxysome permits efficient carbon fixation at low carbon dioxide (CO2) by converting bicarbonate (HCO3 −) into CO2 in a biocondensate that contains ribulose‐1,5‐bisphosphate carboxylase/oxygenase (RuBisCO). It has been proposed that the carboxysome shell serves as a diffusion barrier to gaseous CO2 and O2. By rapidly converting HCO3 − into CO2, cells maintain a strong gradient of HCO3 − ions across the carboxysome shell, facilitating diffusion. The pyrenoid, in conjunction with the thylakoid tubules (shown in green), delivers CO2 to RuBisCO using a luminal carbonic anhydrase (CA). The carbonic anhydrase is active in the lumen of the thylakoid. Additional metabolite abbreviations include oxygen (O2), proton (H+), oxidized nicotinamide adenine dinucleotide (NAD+), reduced nicotinamide adenine dinucleotide (NADH), 3‐phosphoglycerate (3‐PGA), 2‐phosphoglycolate (2‐PG), and ribulose 1,5‐bisphosphate (RuBP). Arrows in (a), (c), and (e) represent the transport of metabolites into and out of the metabolic biocondensates. Arrows in (b), (d), and (e) represent enzymatic reactions
